Koduru2022 - Lactococcus lactis subsp. lactis IL1403 (BioModels MODEL2210190010): Aminoacyl-tRNA biosynthesis
Organism: Lactococcus lactis
24 reactions and 28 genes.

- L_Alanine + ATP + tRNA Ala => L Alanyl tRNA Ala + AMP + H + Diphosphate in the cytoplasm. Alanyl tRNA synthetase (EC 6.1.1.7), encoded by COBRAProtein65 [L0343].
- L_Arginine + ATP + tRNA Arg => AMP + L Arginyl tRNA Arg + H + Diphosphate in the cytoplasm. Arginyl tRNA synthetase (EC 6.1.1.19), encoded by COBRAProtein81 [L0344].
- L_Asparagine + ATP + tRNA Asn => AMP + L Asparaginyl tRNA Asn + H + Diphosphate in the cytoplasm. Asparaginyl tRNA synthetase (EC 6.1.1.22), encoded by COBRAProtein94 [L0345].
- L_Aspartate + ATP + tRNA Asp => AMP + L Aspartyl tRNA Asp + H + Diphosphate in the cytoplasm. Aspartyl tRNA synthetase (EC 6.1.1.12), encoded by COBRAProtein98 [L0346].
- L Aspartyl tRNA Asp + ATP + L_Glutamine + H2O => ADP + L Asparaginyl tRNA Asn + L_Glutamate + Phosphate in the cytoplasm. aspartyl-tRNAAsn amidotransferase (EC 6.3.5.4), encoded by (COBRAProtein89 [L0473] or COBRAProtein92 [L169390]) and COBRAProtein90 [L0474] and COBRAProtein91 [L0475] and COBRAProtein86 [L142722].
- ATP + L_Glutamine + L Glutamyl tRNA Glu + H2O <=> ADP + L Glutaminyl tRNA Gln + L_Glutamate + H + Phosphate in the cytoplasm. glutamyl-tRNA(Gln):L-glutamine amido-ligase (ADP-forming) (EC 6.3.5.7), encoded by COBRAProtein89 [L0473] and COBRAProtein90 [L0474] and COBRAProtein91 [L0475].
- ATP + L_Glutamate + tRNA Glu => AMP + L Glutamyl tRNA Glu + H + Diphosphate in the cytoplasm. Glutamyl tRNA synthetase (EC 6.1.1.17), encoded by COBRAProtein266 [L0349].
- ATP + L_Glutamate + tRNA Gln => AMP + glutamine tRNA charged with glutamate + H + Diphosphate in the cytoplasm. Glutamyl tRNAgln synthetase (EC 6.1.1.17), encoded by COBRAProtein266 [L0349].
- ATP + glutamine tRNA charged with glutamate + Ammonium => AMP + L Glutaminyl tRNA Gln + H + Diphosphate in the cytoplasm. Glutaminyl tRNA synthetase (EC 6.1.1.18), encoded by COBRAProtein89 [L0473] and COBRAProtein90 [L0474] and COBRAProtein91 [L0475].
- ATP + L_Cysteine + tRNA Cys => AMP + L Cysteinyl tRNA Cys + H + Diphosphate in the cytoplasm. Cysteinyl tRNA synthetase (EC 6.1.1.16), encoded by COBRAProtein150 [L0348].
- ATP + Glycine + tRNA Gly => AMP + Glycyl tRNA Gly + H + Diphosphate in the cytoplasm. Glycyl tRNA synthetase (EC 6.1.1.14), encoded by COBRAProtein275 [L0360] and COBRAProtein276 [L101560].
- ATP + L_Histidine + tRNA His => AMP + H + L Histidyl tRNA His + Diphosphate in the cytoplasm. Histidyl tRNA synthetase (EC 6.1.1.21), encoded by COBRAProtein300 [L0342] or COBRAProtein299 [L0341].
- ATP + L_Isoleucine + tRNA Ile => AMP + H + L Isoleucyl tRNA Ile + Diphosphate in the cytoplasm. Isoleucyl tRNA synthetase (EC 6.1.1.5), encoded by COBRAProtein315 [L0350].
- ATP + L_Leucine + tRNA Leu => AMP + H + L Leucyl tRNA Leu + Diphosphate in the cytoplasm. Leucyl tRNA synthetase (EC 6.1.1.4), encoded by COBRAProtein324 [L0352].
- ATP + L_Lysine + tRNA Lys => AMP + H + L Lysine tRNA Lys + Diphosphate in the cytoplasm. Lysyl tRNA synthetase (EC 6.1.1.6), encoded by COBRAProtein329 [L0347].
- ATP + L_Methionine + tRNA Met => AMP + H + L Methionyl tRNA Met + Diphosphate in the cytoplasm. Methionyl tRNA synthetase (EC 6.1.1.10), encoded by COBRAProtein355 [L0353].
- ATP + L_Phenylalanine + tRNA Phe => AMP + H + L Phenylalanyl tRNA Phe + Diphosphate in the cytoplasm. Phenylalanyl tRNA synthetase (EC 6.1.1.20), encoded by COBRAProtein422 [L195751] or (COBRAProtein421 [L0355] and COBRAProtein420 [L0354]).
- ATP + L_Proline + tRNA Pro => AMP + H + Diphosphate + L Prolyl tRNA Pro in the cytoplasm. Prolyl tRNA synthetase (EC 6.1.1.15), encoded by COBRAProtein448 [L0356].
- ATP + L_Serine + tRNA Ser => AMP + H + Diphosphate + L Seryl tRNA Ser in the cytoplasm. Seryl tRNA synthetase (EC 6.1.1.11), encoded by COBRAProtein485 [L150515].
- ATP + L_Threonine + tRNA Thr => AMP + H + Diphosphate + L Threonyl tRNA Thr in the cytoplasm. Threonyl tRNA synthetase (EC 6.1.1.3), encoded by COBRAProtein502 [L0357].
- ATP + tRNA Trp + L_Tryptophan => AMP + H + Diphosphate + L Tryptophanyl tRNA Trp in the cytoplasm. Tryptophanyl tRNA synthetase (EC 6.1.1.2), encoded by COBRAProtein515 [L0358].
- ATP + tRNA Tyr + L_Tyrosine => AMP + H + Diphosphate + L Tyrosyl tRNA Tyr in the cytoplasm. Tyrosyl tRNA synthetase (EC 6.1.1.1), encoded by COBRAProtein516 [L0359].
- ATP + tRNA Val + L_Valine => AMP + H + Diphosphate + L Valyl tRNA Val in the cytoplasm. Valyl tRNA synthetase (EC 6.1.1.9), encoded by COBRAProtein537 [L0351].
- ATP + L_Serine + TRNA(SeCys) => AMP + Diphosphate + L-Seryl-tRNA(Sec) in the cytoplasm. Seryl-tRNA synthetase (selenocystein) (EC 6.1.1.11), encoded by COBRAProtein485 [L150515].

Genes: COBRAProtein65, COBRAProtein81, COBRAProtein89, COBRAProtein92, COBRAProtein90, COBRAProtein91, COBRAProtein86, COBRAProtein94, COBRAProtein98, COBRAProtein150, COBRAProtein266, COBRAProtein275, COBRAProtein276, COBRAProtein300, COBRAProtein299, COBRAProtein315, COBRAProtein324, COBRAProtein329, COBRAProtein355, COBRAProtein422, COBRAProtein421, COBRAProtein420, COBRAProtein448, COBRAProtein485, COBRAProtein502, COBRAProtein515, COBRAProtein516, COBRAProtein537